# Prolargin (gene PRELP, UniProt Q9GKN8, BMDBP01351)

Organism: Bos taurus
Type: enzyme
General function: Cell wall/membrane/envelope biogenesis
Specific function: May anchor basement membranes to the underlying connective tissue.

## Associated metabolites
Heparan sulfate; Heparin; Sulfate